IgD - Ig lambda 7 immunoglobulin complex, constant regions
Organism: Homo sapiens
Complex Portal accession: CPX-6910
Also called: IgD antibody complex
Assembly: Heterotetramer

Membrane-bound or secreted glycoprotein produced by B lymphocytes. In the recognition phase of humoral immunity, the membrane-bound immunoglobulins serve as receptors which, upon binding of a specific antigen, trigger the clonal expansion and differentiation of B lymphocytes into immunoglobulin-secreting plasma cells. Secreted immunoglobulins (also known as antibodies) mediate the effector phase of humoral immunity, which results in the elimination of bound antigens. IgD is the major antigen receptor isotype on the surface of most peripheral B-cells, where it is coexpressed with IgM. IgM and IgD molecules present on B cells have identical V regions and antigen-binding sites.

Properties: Immunoglobulins consist of two heavy (H) and two light (L) chain subunits. All subunits both contain extracellular constant and variable domains; the variable domains are omitted from this entry as they are unique to each B cell. The antigen binding site is formed by three regions of sequence variability (the complementarity determining regions, or CDRs) of one heavy chain pairing with the three CDRs of its associated light chain. The variable domains are assembled by a process called V-(D)-J rearrangement and can then be subjected to somatic hypermutations which, after exposure to antigen and selection, allow affinity maturation for a particular antigen. Thus, each immunoglobulin has two antigen binding sites with remarkable affinity for a specific antigen.

Gene Ontology: plasma membrane (GO:0005886); adaptive immune response (GO:0002250); antigen binding (GO:0003823); immunoglobulin receptor binding (GO:0034987); IgD immunoglobulin complex (GO:0071738); B cell receptor signaling pathway (GO:0050853); extracellular space (GO:0005615)

Components:
- IGLC7 (Immunoglobulin lambda constant 7, UniProt A0M8Q6), 2 copies
- IGHD (Immunoglobulin heavy constant delta, UniProt P01880), 2 copies

Reactome: R-HSA-983674
Evidence: biological system reconstruction evidence based on inference from background scientific knowledge used in manual assertion (ECO:0005547)
References: PMID 20176268